Pathway figure: Research Design
Paper: Unraveling the Link Between Azathioprine and Acute Pancreatitis: Integrating Network Toxicology, Machine Learning, and Mendelian Randomization. Zhijun Xie, et al. CPT Pharmacometrics Syst Pharmacol. 2026 Mar;15(3). PMC13097569, F1

Caption: Overview of Research Design. Assumption1 (Correlation) requires Cis‐eQTLs to exhibit strong associations with gene expression; Assumption2 (Independence) requires genetic instrumental variables not to correlate with confounding factors through pathways independent of gene expression; Assumption3 (Exclusivity Constraint) requires Cis‐eQTLs to influence AP solely through gene expression, not via other biological pathways. Circles marked with a red “X” indicate assumptions that cannot be violated (i.e., pleiotropy or invalid instrumental variables). Confounders refer to third‐party variables (e.g., population stratification, lifestyle factors, or environmental exposures) that simultaneously influence both gene expression (exposure) and AP (outcome). They represent a common source of confounding bias in traditional observational studies. In MR, the fulfillment of “Assumption 2” signifies that confounding pathways are severed, rendering the MR estimate an unbiased causal effect
